Organism: Homo sapiens
Source: Surfaceome, subclasses

Members (5):
IL17RA, IL17RB, IL17RC, IL17RD, IL17RE

Category: IL17;Other_receptors